SEED subsystem: polyprenyl synthesis

Functional roles, each with the reactions it catalyses.

2-C-methyl-D-erythritol 4-phosphate cytidylyltransferase (EC 2.7.7.60)
  CTP + H+ + 2-C-methyl-D-erythritol4-phosphate <=> PPi + 4--cytidine5-diphospho-2-C-methyl-D-erythritol (rxn03907)
4-diphosphocytidyl-2-C-methyl-D-erythritol kinase (EC 2.7.1.148)
  ATP + 4--cytidine5-diphospho-2-C-methyl-D-erythritol <=> ADP + H+ + 2-phospho-4--cytidine5-diphospho-2-C-methyl-D-erythritol (rxn03908)
2-C-methyl-D-erythritol 2,4-cyclodiphosphate synthase (EC 4.6.1.12)
  CMP + 2-C-methyl-D-erythritol2-4-cyclodiphosphate => 2-phospho-4--cytidine5-diphospho-2-C-methyl-D-erythritol (rxn03910)
1-deoxy-D-xylulose 5-phosphate reductoisomerase (EC 1.1.1.267)
  NADP + 2-C-methyl-D-erythritol4-phosphate <=> NADPH + H+ + 1-deoxy-D-xylulose5-phosphate (rxn03958)
4-hydroxy-3-methylbut-2-enyl diphosphate reductase (EC 1.17.1.2)
  NADPH + H+ + 1-Hydroxy-2-methyl-2-butenyl 4-diphosphate => H2O + NADP + Isopentenyldiphosphate (rxn04113)
  NADPH + H+ + 1-Hydroxy-2-methyl-2-butenyl 4-diphosphate => H2O + NADP + DMAPP (rxn04996)
  NADH + H+ + 1-Hydroxy-2-methyl-2-butenyl 4-diphosphate => H2O + NAD + DMAPP (rxn08352)
  NADH + H+ + 1-Hydroxy-2-methyl-2-butenyl 4-diphosphate => H2O + NAD + Isopentenyldiphosphate (rxn08756)
Isopentenyl-diphosphate delta-isomerase (EC 5.3.3.2)
  Isopentenyldiphosphate <=> DMAPP (rxn00830)

Class: Fatty Acids, Lipids, and Isoprenoids > Isoprenoids